Citronellol degradation pathway (EAWAG Biocatalysis/Biodegradation Database)

Citronellol Pathway Map
This pathway is contributed by Dean Binger, University of Minnesota, BioC/MicE 5309 and Michael Turnbull, University of Minnesota.
Citronellol is a linear terpene that occurs naturally in citrus plants. It is used commercially as a flavor and odor agent in perfumes, cosmetics, detergents, household cleaners, “biosafe” insect repellents, and various food products. Citronellol does not present any known health risks to humans (Hoschle et al., 2005).
Degradation of citronellol in Pseudomonas citronellolis, Pseudomonas mendocina, and Pseudomonas aeruginosa begins with oxidation of the alcohol and formation of the CoA ester which is converted to cis-geranyl-CoA. Linear terpenes, such as citronellol and geraniol, contain beta-methyl groups that inhibit beta-oxidation (Cantwell et al., 1978). A key enzyme (geranyl-CoA carboxylase) in the degradation of these compounds converts the beta-methyl group to an acetate. The carboxylated intermediate undergoes hydratization and the actetate side group is eliminated by 3-hydroxy-3-isohexenylglutaryl-CoA lyase. The 7-methyl-3-oxo-ocanoyl-CoA product is readily assimilated via beta-oxidation. 3-Methylcrotonyl-CoA is likely degraded via the leucine degradation pathway. (Aquilar et al., 2006). Due to structural similarities between citronellol and geraniol, it is assumed that the oxidation of these compounds is catalyzed by the same enzymes (Cantwell et al., 1978).
Organisms known to start this pathway: Pseudomonas aeruginosa; Pseudomonas citronellolis; Pseudomonas mendocina.

Reactions in order from the starting compound:
1. Citronellol + NAD+ => Citronellal + NADH + H+; catalysed by citronellol dehydrogenase (EC 1.1.-.-); rule bt0001: primary Alcohol to Aldehyde; reference: Hoschle B, Gnau V, Jendrossek D. Microbiology (2005) 151(Pt 11): 3649-56.
2. Citronellal + NAD+ + OH- => Citronellate + NADH + H+; catalysed by citronellal dehydrogenase (EC 1.2.1.-); rule bt0003: Aldehyde to Carboxylate; reference: Hoschle B, Jendrossek D. Microbiology (2005) 151(Pt 7): 2277-83.
3. Citronellate + CoASH + ATP => Citronellyl-CoA + AMP + PPi; catalysed by citronellyl-CoA ligase (EC 6.2.1.-); reference: Hoschle B, Gnau V, Jendrossek D. Microbiology (2005) 151(Pt 11): 3649-56.
4. Citronellyl-CoA + NAD+ => cis-Geranyl-CoA + NADH + H+; catalysed by citronellyl-CoA dehydrogenase (EC 1.3.1.-); rule bt0180: 2-unsubstituted-3-Methyl-alkyl-CoA derivative to 2,3-Didehydroalkyl-CoA derivative; reference: Aguilar JA, Zavala AN, Diaz-Perez C, Cervantes C, Diaz-Perez AL, Campos-Garcia J. Appl Environ Microbiol (2006) 72(3): 2070-9.
5. cis-Geranyl-CoA + CO2 => Isohexenyl-glutaconyl-CoA + H+; catalysed by geranyl-CoA carboxylase (EC 6.4.1.5); rule bt0322: cis-2-ene-CoA thioester to Isohexenyl-glutaconyl-CoA; reference: Hoschle B, Jendrossek D. Microbiology (2005) 151(Pt 7): 2277-83.
6. Isohexenyl-glutaconyl-CoA + H2O => 3-Hydroxy-3-isohexeneylglutaryl-CoA; catalysed by isohexenyl-glutaconyl-CoA hydratase (EC 4.2.1.57); rule bt0021: 1-Oxo 2- or 3-ene derivative to 1-Oxo-3-hydroxy derivative; reference: Hoschle B, Jendrossek D. Microbiology (2005) 151(Pt 7): 2277-83.
7. 3-Hydroxy-3-isohexeneylglutaryl-CoA => Acetate + 7-Methyl-3-oxo-6-octenoyl-CoA; catalysed by 3-hydroxy-3-isohexenyl-glutaryl-CoA acetate lyase (EC 4.1.99.-); rule bt0323: 3-Hydroxy-3-isohexenylglutaconyl-CoA to 7-Methyl-3-oxo-6-octenoyl-CoA + Acetate; reference: Hoschle B, Jendrossek D. Microbiology (2005) 151(Pt 7): 2277-83.
8. 7-Methyl-3-oxo-6-octenoyl-CoA + CoASH => 5-Methylhex-4-enoyl-CoA + Acetyl-CoA; catalysed by acetoacetyl-CoA thiolase (EC 2.3.1.9); rule bt0338: 1-Methyl-2-oxo CoA derivative to Acetyl CoA derivative; reference: Aguilar JA, Zavala AN, Diaz-Perez C, Cervantes C, Diaz-Perez AL, Campos-Garcia J. Appl Environ Microbiol (2006) 72(3): 2070-9.
9. 5-Methylhex-4-enoyl-CoA + FAD => (2E)-5-Methylhexa-2,4-dienoyl-CoA + FADH2; catalysed by enoyl-CoA reductase (EC 1.3.99.-); rule bt0341: 2-Methyl or 2,3-unsubstituted-alkyl-CoA derivative to 2,3-Didehydroalkyl-CoA derivative; reference: Aguilar JA, Zavala AN, Diaz-Perez C, Cervantes C, Diaz-Perez AL, Campos-Garcia J. Appl Environ Microbiol (2006) 72(3): 2070-9.
10. (2E)-5-Methylhexa-2,4-dienoyl-CoA + H2O => 3-Hydroxy-5-methylhex-4-enoyl-CoA; catalysed by enoyl-CoA hydratase (EC 4.2.1.17); rule bt0335: trans-D2-Enoyl-CoA to 3-Hydroxyacyl-CoA; reference: Aguilar JA, Zavala AN, Diaz-Perez C, Cervantes C, Diaz-Perez AL, Campos-Garcia J. Appl Environ Microbiol (2006) 72(3): 2070-9.
11. 3-Hydroxy-5-methylhex-4-enoyl-CoA + NAD+ => 5-Methyl-3-oxo-4-hexenoyl-CoA + NADH + H; catalysed by 3-hydroxyacyl-CoA dehydrogenase (EC 1.1.1.35); rule bt0336: 3-Hydroxyacyl-CoA to 3-Ketoacyl-CoA; reference: Aguilar JA, Zavala AN, Diaz-Perez C, Cervantes C, Diaz-Perez AL, Campos-Garcia J. Appl Environ Microbiol (2006) 72(3): 2070-9.
12. 5-Methyl-3-oxo-4-hexenoyl-CoA + CoASH => 3-Methylcrotonyl-CoA + Acetyl-CoA; catalysed by acetoacetyl-CoA thiolase (EC 2.3.1.9); rule bt0338: 1-Methyl-2-oxo CoA derivative to Acetyl CoA derivative; reference: Aguilar JA, Zavala AN, Diaz-Perez C, Cervantes C, Diaz-Perez AL, Campos-Garcia J. Appl Environ Microbiol (2006) 72(3): 2070-9.

Text map:
                                Citronellol
                          Pseudomonas aeruginosa
                         Pseudomonas citronellolis
                           Pseudomonas mendocina
                                     |
                                     | citronellol dehydrogenase
                                     |
                                     v
                                Citronellal
                                     |
                                     | citronellal dehydrogenase
                                     |
                                     v
                               Citronellate
                                     |
                                     | citronellyl-CoA ligase
                                     |
                                     v
                              Citronellyl-CoA                                                                                                                                                                                                                                                                                                                                                |
                                     |
                                     | citronellyl-CoA
                                     | dehydrogenase
                                     |
                                     v                           from the
                              cis-Geranyl-CoA <------------- Geraniol Pathway
                                     |
                                     | geranyl-CoA carboxylase
                                     |
                                     v
                         Isohexenylglutaconyl-CoA
                                     |
                                     | isohexenyl-
                                     | glutaconyl-CoA hydratase
                                     |
                                     v
                                3-Hydroxy-
                         3-isohexeneylglutaryl-CoA
                                     |
                                     | 3-hydroxy-
                                     | 3-isohexenylglutaryl-CoA
                                     | acetate lyase
                                     |
                                     v
                       7-Methyl-3-oxo-6-octenoyl-CoA  +  Acetate
                                     |
                                     |
                                     | acetoacetyl-CoA thiolase
                                     |
                                     v
                          5-Methylhex-4-enoyl-CoA  +  Acetyl-CoA
                                     |
                                     |
                                     | adipyl-CoA dehydrogenase
                                     |
                                     v
                     (2E)-5-Methylhexa-2,4-adienoyl-CoA
                                     |
                                     |
                                     | enoyl-CoA hydratase
                                     |
                                     v
                     3-Hydroxy-5-methylhex-4-enoyl-CoA
                                     |
                                     | 3-hydroxyacyl-CoA
                                     | dehydrogenase
                                     |
                                     v
                       5-Methyl-3-oxo-4-hexenoyl-CoA
                                     |
                                     |
                                     | acetoacetyl-CoA thiolase
                                     |
                                     v
                           3-Methylcrotonyl-CoA  +  Acetyl-CoA
                                     |
                                     |
                                     |
                                     v
                               Intermediary
                                Metabolism
                                  (KEGG)